76 reactions in ModelSEED biochemistry, ordered through shared intermediates.

1. rxn01768 | flavanone,2-oxoglutarate:oxygen oxidoreductase (dehydrating) | O2 + 2-Oxoglutarate + Naringenin => H2O + CO2 + Succinate + H+ + Apigenin | EC 1.14.11.22
2. rxn02119 | Dihydrobiochanin-A:NADP+ delta2-oxidoreductase | NADP + Dihydrobiochanin A <=> NADPH + 2 H+ + Biochanin A | EC 1.3.1.46
3. rxn04416 | biochanin A,NADPH:oxygen oxidoreductase (2'-hydroxylating) | NADPH + O2 + H+ + Biochanin A => H2O + NADP + Dehydroferreirin | EC 1.14.13.89
4. rxn02784 | 2'-hydroxy-2,3-dihydrodaidzein:NADP+ 2-oxidoreductase | NADP + 2'-Hydroxydihydrodaidzein <=> NADPH + 2 H+ + 2'-Hydroxydaidzein | EC 1.3.1.51
5. rxn07525 | R07711 | NADPH + O2 + H+ + Liquiritigenin => H2O + NADP + 6,7,4'-Trihydroxyflavanone | EC 1.14.13.-
6. rxn07529 | 6,7,4'-trihydroxyflavanone,NADPH:oxygen oxidoreductase (isoflavanone-forming) | NADPH + O2 + H+ + 6,7,4'-Trihydroxyflavanone => H2O + NADP + 2,6,7,4'-Tetrahydroxyisoflavanone | EC 1.14.13.-, 1.14.13.86
7. rxn07530 | R07716 | 2,6,7,4'-Tetrahydroxyisoflavanone => H2O + H+ + 6-Hydroxydaidzein | EC 4.2.1.-
8. rxn39852 | unnamed reaction | 6-Hydroxydaidzein => 2,6,7,4'-Tetrahydroxyisoflavanone
9. rxn07526 | R07712 | Liquiritigenin => 3 H+ + 7,4'-Dihydroxyflavone
10. rxn07531 | R07717 | Glycitein => 6-Hydroxydaidzein
11. rxn07532 | UDP-glucose:isoflavone 7-O-beta-D-glucosyltransferase | UDP-glucose + Glycitein <=> UDP + Glycitin | EC 2.4.1.170
12. rxn07533 | malonyl-CoA:isoflavone-7-O-beta-D-glucoside 6''-O-malonyltransferase | Malonyl-CoA + Glycitin <=> CoA + Malonylglycitin | EC 2.3.1.115; dG'0 0.7 +/- 0.6 kcal/mol (eQuilibrator)
13. rxn07539 | R07725 | Anhydroglycinol => H+ + Daidzein
14. rxn04419 | S-adenosyl-L-methionine:isoflavone 4'-O-methyltransferase | S-Adenosyl-L-methionine + Daidzein <=> S-Adenosyl-homocysteine + H+ + Formononetin | EC 2.1.1.212, 2.1.1.46
15. rxn02156 | formononetin,NADPH:oxygen oxidoreductase (3'-hydroxylating) | NADPH + O2 + H+ + Formononetin => H2O + NADP + Calycosin | EC 1.14.13.52
16. rxn07558 | R07744 | Calycosin <=> Rotenone
17. rxn07540 | R07726 | Anhydroglycinol => Coumestrol
18. rxn07542 | (6aR,11aR)-3,9-dihydroxypterocarpan:NADP+ 2'-oxidoreductase | NADPH + H+ + 2'-Hydroxydihydrodaidzein => H2O + NADP + (6aR,11aR)-3,9-Dihydroxypterocarpan | EC 1.1.1.246
19. rxn02470 | (6aR,11aR)-3,9-dihydroxypterocarpan,NADPH:oxygen oxidoreductase (6a-hydroxylating) | NADPH + O2 + H+ + (6aR,11aR)-3,9-Dihydroxypterocarpan => H2O + NADP + (-)-Glycinol | EC 1.14.13.28
20. rxn05032 | dimethylallyl-diphosphate:(6aS,11aS)-3,6a,9-trihydroxypterocarpan dimethylallyltransferase | DMAPP + (-)-Glycinol => PPi + Glyceocarpin | EC 2.5.1.36
21. rxn04974 | 2-dimethylallyl-(6aS,11aS)-3,6a,9-trihydroxypterocarpan,NADPH:oxygen oxidoreductase (cyclizing) | NADPH + O2 + H+ + Glyceocarpin => 2 H2O + NADP + (-)-Glyceollin II | EC 1.14.13.85
22. rxn07553 | R07739 | Vestitol => 2 H+ + (-)-Medicarpin
23. rxn07554 | UDP-glucose:isoflavone 7-O-beta-D-glucosyltransferase | UDP-glucose + (-)-Medicarpin => UDP + H+ + (-)-Medicocarpin | EC 2.4.1.170; dG'0 -18.4 +/- 0.5 kcal/mol (eQuilibrator)
24. rxn07555 | malonyl-CoA:pterocarpan-7-O-beta-D-glucoside 6''-O-malonyltransferase | Malonyl-CoA + (-)-Medicocarpin <=> CoA + Medicarpin 3-O-glucoside-6'-malonate | EC 2.3.1.115; dG'0 0.7 +/- 0.6 kcal/mol (eQuilibrator)
25. rxn07591 | liquiritigenin,NADPH:oxygen oxidoreductase (isoflavanone-forming) | NADPH + O2 + H+ + Liquiritigenin => H2O + NADP + 2,7,4'-Trihydroxyisoflavanone | EC 1.14.13.136, 1.14.13.86
26. rxn05065 | 2,7,4'-trihydroxyisoflavanone hydro-lyase (daidzein-forming) | 2,7,4'-Trihydroxyisoflavanone => H2O + H+ + Daidzein | EC 4.2.1.105
27. rxn04458 | formononetin,NADPH:oxygen oxidoreductase (2'-hydroxylating) | NADPH + O2 + H+ + Daidzein => H2O + NADP + 2'-Hydroxydaidzein | EC 1.14.13.89
28. rxn07592 | naringenin,NADPH:oxygen oxidoreductase (isoflavanone-forming) | NADPH + O2 + H+ + Naringenin => H2O + NADP + 2-Hydroxy-2,3-dihydrogenistein | EC 1.14.13.86
29. rxn04608 | 2-hydroxy-2,3-dihydrogenistein hydro-lyase (genistein-forming) | 2-Hydroxy-2,3-dihydrogenistein => H2O + H+ + Genistein | EC 4.2.1.105
30. rxn02098 | S-Adenosyl-L-methionine:isoflavone 4-O'-methyltransferase | S-Adenosyl-L-methionine + Genistein <=> S-Adenosyl-homocysteine + H+ + Biochanin A | EC 2.1.1.212, 2.1.1.46
31. rxn04610 | UDP-glucose:isoflavone 7-O-beta-D-glucosyltransferase | UDP-glucose + Biochanin A <=> UDP + Biochanin A-beta-D-glucoside | EC 2.4.1.170
32. rxn04611 | malonyl-CoA:isoflavone-7-O-beta-D-glucoside 6''-O-malonyltransferase | Malonyl-CoA + Biochanin A-beta-D-glucoside => CoA + H+ + Biochanin A 7-O-(6-O-malonyl-beta-D-glucoside) | EC 2.3.1.115
33. rxn02099 | UDP-glucose:isoflavone 7-O-beta-D-glucosyltransferase | UDP-glucose + Genistein <=> UDP + Genistin | EC 2.4.1.170
34. rxn07571 | malonyl-CoA:isoflavone-7-O-beta-D-glucoside 6''-O-malonyltransferase | Malonyl-CoA + Genistin <=> CoA + Malonylgenistin | EC 2.3.1.115
35. rxn04415 | formononetin,NADPH:oxygen oxidoreductase (2'-hydroxylating) | NADPH + O2 + H+ + Formononetin => H2O + NADP + 2'-Hydroformononetin | EC 1.14.13.53, 1.14.13.89
36. rxn04417 | vestitone:NADP+ oxidoreductase | NADPH + 2 H+ + 2'-Hydroformononetin <=> NADP + Vestitone | EC 1.3.1.45
37. rxn23869 | RXN-3601.c | NADPH + H+ + Vestitone <=> NADP + DMI | EC 1.1.1.246, 1.1.1.348; dG'0 -2.1 +/- 0.4 kcal/mol (eQuilibrator)
38. rxn07551 | R07737 | DMI => 2 H+ + Vestitone | dG'0 -11.4 +/- 0.6 kcal/mol (eQuilibrator)
39. rxn04459 | formononetin,NADPH:oxygen oxidoreductase (2'-hydroxylating) | NADPH + O2 + H+ + Genistein => H2O + NADP + 2'-Hydroxygenistein | EC 1.14.13.89
40. rxn04609 | S-adenosyl-L-methionine:hydroxyisoflavone 7-O-methyltransferase | S-Adenosyl-L-methionine + Genistein <=> S-Adenosyl-homocysteine + Prunetin | EC 2.1.1.150
41. rxn04975 | 2-dimethylallyl-(6aS,11aS)-3,6a,9-trihydroxypterocarpan,NADPH:oxygen oxidoreductase (cyclizing) | NADPH + O2 + H+ + Glyceocarpin => 2 H2O + NADP + Glyceollin III | EC 1.14.13.85
42. rxn04976 | 4-dimethylallyl-(6aS,11aS)-3,6a,9-trihydroxypterocarpan,NADPH:oxygen oxidoreductase (cyclizing) | NADPH + O2 + H+ + 4-Dimethylallylglycinol => 2 H2O + NADP + Glyceollin | EC 1.14.13.85
43. rxn05033 | dimethylallyl-diphosphate:(6aS,11aS)-3,6a,9-trihydroxypterocarpan dimethylallyltransferase | DMAPP + (-)-Glycinol => PPi + 4-Dimethylallylglycinol | EC 2.5.1.36
44. rxn07534 | UDP-glucose:isoflavone 7-O-beta-D-glucosyltransferase | UDP-glucose + Daidzein <=> UDP + Daidzin | EC 2.4.1.170
45. rxn07535 | malonyl-CoA:isoflavone-7-O-beta-D-glucoside 6''-O-malonyltransferase | Malonyl-CoA + Daidzin <=> CoA + Malonyldaidzin | EC 2.3.1.115; dG'0 0.7 +/- 0.6 kcal/mol (eQuilibrator)
46. rxn07537 | 2,7-dihydroxy-4'-methoxyisoflavanone hydro-lyase (formononetin-forming) | 2,7-Dihydroxy-4'-methoxyisoflavanone => H2O + H+ + Formononetin | EC 4.2.1.105
47. rxn07543 | UDP-glucose:isoflavone 7-O-beta-D-glucosyltransferase | UDP-glucose + Formononetin <=> UDP + Ononin | EC 2.4.1.170
48. rxn07545 | malonyl-CoA:isoflavone-7-O-beta-D-glucoside 6''-O-malonyltransferase | Malonyl-CoA + Ononin <=> CoA + Formononetin 7-O-glucoside-6''-O-malonate | EC 2.3.1.115; dG'0 0.7 +/- 0.6 kcal/mol (eQuilibrator)
49. rxn07538 | S-adenosyl-L-methionine:hydroxyisoflavone 7-O-methyltransferase | S-Adenosyl-L-methionine + Daidzein <=> S-Adenosyl-homocysteine + Isoformononetin | EC 2.1.1.150
50. rxn07546 | R07732 | Ononin => Formononetin 7-O-glucoside-6''-O-malonate
51. rxn07547 | R07733 | Formononetin => Ononin
52. rxn07549 | R07735 | 2'-Hydroformononetin => 7-Hydroxy-2',4',5'-trimethoxyisoflavone
53. rxn07550 | R07736 | H+ + 7-Hydroxy-2',4',5'-trimethoxyisoflavone => 9-Demethylmunduserone
54. rxn07552 | R07738 | DMI => H2O + (-)-Medicarpin | EC 4.2.1.139
55. rxn07557 | R07743 | (-)-Medicarpin => (-)-Medicocarpin
56. rxn07556 | R07742 | (-)-Medicocarpin => Medicarpin 3-O-glucoside-6'-malonate
57. rxn07559 | calycosin,NADPH:oxygen oxidoreductase (methylenedioxy-bridge-forming) | Calycosin => 2 H+ + Pseudobaptigenin | EC 1.14.21.8; dG'0 -11.3 +/- 0.5 kcal/mol (eQuilibrator)
58. rxn07560 | isoflavone,NADPH:oxygen oxidoreductase (2'-hydroxylating) | NADPH + O2 + H+ + Pseudobaptigenin => H2O + NADP + DMI | EC 1.14.13.53, 1.14.13.89
59. rxn07561 | (+)-sophorol:NADP+ oxidoreductase | NADPH + H+ + DMI => NADP + (+)-Sophorol | EC 1.3.1.45
60. rxn07562 | (+)-maackiain:NADP+ 2'-oxidoreductase | NADPH + H+ + (+)-Sophorol => H2O + NADP + (+)-Maackiain | EC 1.1.1.246
61. rxn07563 | R07749 | (+)-Maackiain => (+)-6a-Hydroxymaackiain
62. rxn07564 | R07750 | (+)-6a-Hydroxymaackiain <=> Pisatin
63. rxn07565 | (-)-sophorol:NADP+ oxidoreductase | NADPH + H+ + DMI => NADP + (-)-Sophorol | EC 1.3.1.45
64. rxn07566 | (-)-maackiain:NADP+ 2'-oxidoreductase | NADPH + H+ + (-)-Sophorol => H2O + NADP + (-)-Maackiain | EC 1.1.1.246
65. rxn07567 | UDP-glucose:isoflavone 7-O-beta-D-glucosyltransferase | UDP-glucose + (-)-Maackiain => UDP + H+ + Trifolirhizin | EC 2.4.1.170; dG'0 -18.4 +/- 0.5 kcal/mol (eQuilibrator)
66. rxn07568 | malonyl-CoA:pterocarpan-7-O-beta-D-glucoside 6''-O-malonyltransferase | Malonyl-CoA + Trifolirhizin <=> CoA + (-)-Maackiain-3-O-glucosyl-6''-O-malonate | EC 2.3.1.115; dG'0 0.7 +/- 0.6 kcal/mol (eQuilibrator)
67. rxn07569 | R07755 | Trifolirhizin => (-)-Maackiain-3-O-glucosyl-6''-O-malonate
68. rxn07570 | R07756 | (-)-Maackiain => Trifolirhizin
69. rxn07590 | biochanin A,NADPH:oxygen oxidoreductase (3'-hydroxylating) | NADPH + O2 + H+ + Biochanin A => H2O + NADP + Pratensein | EC 1.14.13.52
70. rxn14192 | S-adenosyl-L-methionine:isoflavone 4'-O-methyltransferase | S-Adenosyl-L-methionine + 2,7,4'-Trihydroxyisoflavanone <=> S-Adenosyl-homocysteine + H+ + 2,7-Dihydroxy-4'-methoxyisoflavanone | EC 2.1.1.212
71. rxn23877 | RXN-3765.n | NADPH + O2 + H+ + Pseudobaptigenin => H2O + NADP + 2',7-Dihydroxy-4',5'-methylenedioxyisoflavone | EC 1.14.13.53
72. rxn39855 | (+)-sophorol:NADP+ oxidoreductase | NADPH + 2 H+ + 2',7-Dihydroxy-4',5'-methylenedioxyisoflavone <=> NADP + (+)-Sophorol
73. rxn23885 | RXN-4002.c | S-Adenosyl-L-methionine + (+)-6a-Hydroxymaackiain <=> S-Adenosyl-homocysteine + H+ + Pisatin | EC 2.1.1.270
74. rxn38373 | RXN-3766.n | NADP + (-)-Sophorol <=> NADPH + 2 H+ + 2',7-Dihydroxy-4',5'-methylenedioxyisoflavone | EC 1.3.1.45
75. rxn39853 | unnamed reaction | NADPH + H+ + (-)-Medicarpin <=> NADP + (-)-Vestitol
76. rxn39854 | calycosin,NADPH:oxygen oxidoreductase (methylenedioxy-bridge-forming) | NADPH + O2 + H+ + Calycosin => 2 H2O + NADP + Pseudobaptigenin

Name of this KEGG pathway: Isoflavonoid biosynthesis